Quaternary amine (cpd12890) in ModelSEED biochemistry

formula NR4, charge 1, mass 0.0; SMILES *[N+](*)(*)*

Synonyms: quaternary ammonium; quaternary ammonium ion; quaternary ammonium ions

KEGG C06703; ChEBI 35267

Formed in:
- H2O [inside] + ATP [inside] + Quaternary amine [outside] => ADP [inside] + Phosphate [inside] + H+ [inside] + Quaternary amine [inside] (rxn48659)